Pathway figure: Possible mechanisms by which periodontal pathogens may promote activation of the Wnt/Beta-catenin pathway during oral carcinogenesis
Paper: Evaluating the link between periodontitis and oral squamous cell carcinoma through Wnt/β-catenin pathway: a critical review. Montserrat Reyes, et al. Front Oral Health. 2025;6(NA). PMC12104182, F3
Automatic matches of the figure's words to Homo sapiens gene names (unchecked): CAT, DVL1, APC, GSK3B

Caption: Possible mechanisms by which periodontal pathogens may promote activation of the Wnt/β-catenin pathway during oral carcinogenesis. When the Wnt/β-catenin is “off”, β-catenin is targeted for proteasomal degradation by a complex composed by dishevelled segment polarity protein 1 (DVL1), AXIN, APC regulator of WNT signaling pathway (APC), casein kinase 1 alpha 1 (CSNK1A1/CK1α) and glycogen synthase kinase 3 beta (GSK3B/GSK3β). To promote β-catenin degradation, CK1α and GSK3B phosphorylate β-catenin at S45 and S33/S37/T41, respectively. β-catenin is also found forming a complex with E-Cadherin at the cell membrane. To activate the Wnt/β-catenin signaling pathway, extracellular Wnt ligands bind to the Frizzled (FDZ) receptor and the LDL receptor related protein (LRP) 5/6 co-receptor. With this, the destruction complex is drawn from the cytoplasm and bound to the receptor at the cell membrane, leading to upregulation of β-catenin. Stable β-catenin translocates to the nucleus as a co-transcriptional factor of TCF/LEF genes. Possible mechanisms by which periodontal pathogens may activate the Wnt/β-catenin pathway include increasing the levels of Wnt ligands at the extracellular medium, a gingipain-dependent proteolytic processing of β-catenin, and disrupting the β-catenin-E-cadherin complex at the cell membrane
